# ryanodine receptor 1
KEGG ortholog K04961
Symbol: RYR1

Pathways
* Calcium signaling pathway (map04020)
* Apelin signaling pathway (map04371)
* Circadian entrainment (map04713)
* Long-term depression (map04730)
* Oxytocin signaling pathway (map04921)
* Spinocerebellar ataxia (map05017)
* Prion disease (map05020)
* Pathways of neurodegeneration - multiple diseases (map05022)

Diseases
* Central core disease (H00699)
* Multi-minicore disease (H01310)
* Congenital myopathy (H01810)
* Malignant hyperthermia (H02646)

Functional classification
* KEGG Orthology (KO) > Brite Hierarchies > Protein families: metabolism > Protein phosphatases and associated proteins
* KEGG Orthology (KO) > Brite Hierarchies > Protein families: signaling and cellular processes > Exosome
* KEGG Orthology (KO) > Brite Hierarchies > Protein families: signaling and cellular processes > Ion channels
* Protein phosphatases and associated proteins > Protein serine/threonine phosphatases > Phosphoprotein phosphatases (PPPs) > Protein phosphatase-1 > PP1-interacting proteins (PIPs)
* Exosome > Exosomal proteins > Exosomal proteins of other body fluids (saliva and urine)
* Ion channels > Voltage-gated cation channels > Ryanodine receptor

Genes in model organisms
* Homo sapiens (human): RYR1
* Mus musculus (house mouse): Ryr1
* Rattus norvegicus (rat): Ryr1
* Danio rerio (zebrafish): ryr1b, ryr1a

Cross-references
* GO: 0005219
* TC: 1.A.3.1.2

References
* Zorzato F et al. Molecular cloning of cDNA encoding human and rabbit forms of the Ca2+ release channel (ryanodine receptor) of skeletal muscle sarcoplasmic reticulum. J Biol Chem 265:2244-56 (1990) PMID:2298749
